Heyl (MGI:MGI:1860511)
Organism: Mus musculus
Type: Gene Ontology causal activity model

Annotated activities:
- Heyl has DNA-binding transcription factor activity [sequence similarity: PMID 10860664]
- Heyl acts causally upstream of or within epithelial to mesenchymal transition involved in endocardial cushion formation [genetic interaction: PMID 17303760]
- Heyl acts causally upstream of or within skeletal muscle cell differentiation [mutant phenotype: PMID 22147266]
- Heyl acts causally upstream of or within regulation of transcription by RNA polymerase II [sequence similarity: PMID 10588864]
- Heyl acts causally upstream of or within negative regulation of gene expression [mutant phenotype: PMID 22615585]
- Heyl has sequence-specific DNA binding [direct assay: PMID 22615585]
Other statements:
- Heyl (part of transcription regulator complex) [sequence similarity: PMID 10588864]